Pathway figure: Proposed mechanisms for the inhibitory actions of the B15–42 fragment
Paper: Fibrin-VLDL receptor-dependent pathway promotes leukocyte transmigration by inhibiting Src kinase Fyn and is a target for fibrin β15–42 peptide. Sergiy Yakovlev, et al. Thromb Haemost. ;119(11):1816-1826. PMC7179994, F1
Text mining of the figure suggests these Homo sapiens genes: ITGAX, CDH5, FYN, ARHGAP35

Caption: Schematic representation of the proposed mechanisms for the inhibitory actions of the β15–42 fragment. (A) Schematic presentation of fibrin and its fragments used in the present study. Fibrin E region and the E1 and NDSK-II fragments derived from this region are colored blue with their βN-domains colored red; the β15–42 and (β15–44)2 fragments representing N-terminal halves of these domains are also colored red. (B) In the proposed direct inhibition mechanism,, fibrin degradation product E1 fragment bridges leukocytes to the endothelium through the interaction with leukocyte CD11c integrin and endothelial VE-cadherin to promote their transendothelial migration, and the β15–42 fragment directly inhibits E1-VE-cadherin interaction thereby reducing leukocyte transmigration. (C) In the proposed Fyn-dependent signaling mechanism,, β15–42 signals to Fyn resulting in dissociation of the latter from VE-cadherin, association with p190 RhoGAP, and subsequent inhibition of RhoA. Since active RhoA promotes stress-induced opening of endothelial cell adherent junctions and thereby leukocyte transmigration, its inhibition prevents cell contraction and maintains endothelial barrier function.
